MNXR164451: reaction in the MetaNetX namespace

Reaction: beta-D-galacturonate + 4-deoxy-L-threo-hex-4-enopyranuronate + methanol = a methyl-esterified homogalacturonan
Not balanced or not checked.

The same reaction in each source database:
- MetaCyc RXN-19783: a methyl-esterified homogalacturonan => methanol + D-galactopyranuronate + 4-deoxy-L-threo-hex-4-enopyranuronate
